Candidate Homo sapiens genes, from OCR of the figure and alias matching: C2, FEN1, PCNA

Caption: Different cyclin-dependent kinase (Cdk)–cyclin combinations, DNA-dependent serine/threonine protein kinase (DNA-PK), cell division cycle 7–dumb bell former 4 (Cdc7–Dbf4), calmodulin-dependent kinase II (CaMKII) and casein kinase II (CKII) target different DNA replication proteins, such as replication protein A (RPA), DNA polymerase-α (Pol-α), replication factor C (RFC), DNA polymerase-δ (Pol-δ), flap endonuclease 1 (Fen1) and DNA ligase I (LigI) for phosphorylation (arrows). Different Cdk–cyclin combinations, CaMKII and CKII are involved in the same pathway (double arrow), although their precise relationships in this pathway remain unclear, as denoted by the broken arrows. Phosphorylation blocks the interactions between DNA replication proteins and PCNA (marked with a red X).
Paper: Multiple roles for kinases in DNA replication. Ghislaine Henneke, et al. EMBO Rep. 2003 Mar;4(3):252-256. PMC1315902, F2
Pathway figure: Multiple roles for kinases in DNA replication
